Organism: Homo sapiens
EC: 3.6.5.-
Location: Cytoplasmic
General function: Involved in structural molecule activity
Specific function: Tubulin is the major constituent of microtubules. It binds two moles of GTP, one at an exchangeable site on the beta chain and one at a non-exchangeable site on the alpha-chain
Domains: Tubulin (PF00091), Tubulin_C (PF03953)

Associated metabolites:
Guanosine triphosphate

Gene Ontology:
Component: microtubule; macromolecular complex; protein complex
Function: guanyl nucleotide binding; gtpase activity; structural molecule activity; gtp binding; guanyl ribonucleotide binding; binding; nucleoside-triphosphatase activity; purine nucleotide binding; pyrophosphatase activity; hydrolase activity, acting on acid anhydrides, in phosphorus-containing anhydrides; hydrolase activity, acting on acid anhydrides; hydrolase activity; catalytic activity; nucleotide binding
Process: protein complex assembly; cellular process; cellular component organization or biogenesis; cellular component organization; cellular component assembly; macromolecular complex assembly; cellular protein complex assembly; microtubule-based process; microtubule-based movement; protein polymerization

References:
PMID 15815621, PMID 15489334, PMID 19608861, PMID 16565220, PMID 19524510

Protein: Tubulin alpha-3E chain (gene TUBA3E, UniProt Q6PEY2, HMDBP08597, locus 2q21.1); also called Alpha-tubulin 3E